MIR26B (Homo sapiens): relations recorded in Comparative Toxicogenomics Database

MIR26B is affected by 17beta-estradiol [PMID 22403704, 22950660]; 17beta-hydroxy-5alpha-androstan-3-one [PMID 25846647]; all-trans-retinoic acid [PMID 23284745]; arecoline [PMID 21750350]; bisphenol A [PMID 20417706, 22403704, 35817127]; cadmium dichloride [PMID 20145152]; formaldehyde [PMID 21147603, 23322811]; hydrogen peroxide [PMID 26339600]; morphine [PMID 20564181]; progesterone [PMID 22950660]; rifampicin [PMID 24552687].